Organism: Lactococcus lactis subsp. cremoris SK11
Source: RegPrecise 3
Regulator type: Transcription factor
Regulation mode: repressor
Size: 2 genes in 1 operons
Method: comparative genomics reconstruction; positions are relative to the first gene's start codon

Regulated operons:
Operon busA-busB
  Site: AGTGACTACATATTGTTATTATTGAGTGGTCACT at -155 (score 7.9)
  busA (LACR_1542): Glycine betaine ABC transporter, ATP-binding protein
  busB (LACR_1541): Glycine betaine ABC transporter system, substrate binding and permease protein

Regulon: BusR regulon
Biological process: Betaine utilization
Effector: Betaine
Regulator family: GntR/Others
Regulator locus tag: LACR_1543
Regulog: BusR - Streptococcaceae
